MNXR196803: ginsenosidase type I

Reaction: D-glucose + L-arabinose + (20S)-ginsenoside F2 = (20S)-ginsenoside Rb2 + 2 H2O
Mass and charge balanced.
Compounds:
- D-glucose (MNXM1364061; chebi:4167), C6H12O6, charge 0, SMILES OC[C@H]1OC(O)[C@H](O)[C@@H](O)[C@@H]1O
- L-arabinose (MNXM1369602; chebi:17535), C5H10O5, charge 0, SMILES OC1OC[C@H](O)[C@H](O)[C@H]1O
- (20S)-ginsenoside F2 (MNXM1371024; chebi:77145), C42H72O13, charge 0, SMILES CC(C)=CCC[C@](C)(O[C@@H]1O[C@H](CO)[C@@H](O)[C@H](O)[C@H]1O)[C@H]1CC[C@]2(C)[C@@H]1[C@H](O)C[C@@H]1[C@@]3(C)CC[C@H](O[C@@H]4O[C@H](CO)[C@@H](O)[C@H](O)[C@H]4O)C(C)(C)[C@@H]3CC[C@]12C
- (20S)-ginsenoside Rb2 (MNXM731884; chebi:77152), C53H90O22, charge 0, SMILES CC(C)=CCC[C@](C)(O[C@@H]1O[C@H](CO[C@@H]2OC[C@H](O)[C@H](O)[C@H]2O)[C@@H](O)[C@H](O)[C@H]1O)[C@H]1CC[C@]2(C)[C@@H]1[C@H](O)C[C@@H]1[C@@]3(C)CC[C@H](O[C@@H]4O[C@H](CO)[C@@H](O)[C@H](O)[C@H]4O[C@@H]4O[C@H](CO)[C@@H](O)[C@H](O)[C@H]4O)C(C)(C)[C@@H]3CC[C@]12C
- H2O (WATER; mnx:WATER), H2O, charge 0, SMILES [H]O[H]
EC numbers: 3.2.1.193 (ginsenosidase type I)

The same reaction in each source database:
- MetaCyc RXN-14588: ginsenoside Rb2 + 2 H2O => ginsenoside F2 + D-glucopyranose + L-arabinopyranose
